MNXR114708: 2-(glutathion-S-yl)-2-methylbut-3-en-1-ol lyase [(3R)-3,4-epoxy-3-methylbut-1-ene-forming]

Reaction: 2-glutathionyl-2-methylbut-3-en-1-ol = (3R)-3,4-epoxy-3-methylbut-1-ene + glutathione
Mass and charge balanced.
EC numbers: 4.4.1.34 (isoprene-epoxide--glutathione S-transferase)

The same reaction in each source database:
- KEGG R11411 (2-(glutathion-S-yl)-2-methylbut-3-en-1-ol lyase [(3R)-3,4-epoxy-3-methylbut-1-ene-forming]): 2-(Glutathion-S-yl)-2-methylbut-3-en-1-ol <=> (3R)-3,4-Epoxy-3-methylbut-1-ene + Glutathione
- MetaCyc RXN-17592: 2-(glutathion-S-yl)-2-methylbut-3-en-1-ol <= (3R)-3,4-epoxy-3-methylbut-1-ene + glutathione
- Rhea 49568: 2-glutathionyl-2-methylbut-3-en-1-ol = (3R)-3,4-epoxy-3-methylbut-1-ene + glutathione
- ModelSEED rxn45891: 2-(glutathion-S-yl)-2-methylbut-3-en-1-ol = GSH + (3R)-3,4-epoxy-3-methylbut-1-ene
